MNXR172301: reaction in the MetaNetX namespace

Reaction: Reduced 3-(4,5-Dimethylthiazolyl)-2,5-diphenyltetrazolium bromide (MNXM1099750) + 2-oxobutanoate (MNXM159) = 3-(4,5-Dimethylthiazolyl)-2,5-diphenyltetrazolium bromide (MNXM1099751) + 2-hydroxybutanoate (MNXM1363880)
Not balanced or not checked.
Compounds:
- Reduced 3-(4,5-Dimethylthiazolyl)-2,5-diphenyltetrazolium bromide (MNXM1099750; sabiorkM:30242)
- 2-oxobutanoate (MNXM159; chebi:16763), C4H5O3, charge -1, SMILES CCC(=O)C(=O)[O-]
- 3-(4,5-Dimethylthiazolyl)-2,5-diphenyltetrazolium bromide (MNXM1099751; sabiorkM:30243)
- 2-hydroxybutanoate (MNXM1363880; chebi:64552), C4H7O3, charge -1, SMILES CCC(O)C(=O)[O-]
EC numbers: 1.1

The same reaction in each source database:
- SABIO-RK 14437: 2-Hydroxybutyrate + 3-(4,5-Dimethylthiazolyl)-2,5-diphenyltetrazolium bromide = 2-Oxobutyrate + Reduced 3-(4,5-Dimethylthiazolyl)-2,5-diphenyltetrazolium bromide
